DXO (dom-3 homolog Z (C. elegans))
Signalling relations curated in SPIKE. Organism: Homo sapiens.

Interacts with: FLOT2 (IP) [PMID 14667819, 16189514]; KAT5 (Y2H) [PMID 14667819]; XRN2 (IP) [PMID 16189514]; UPF1 (Y2H) [PMID 15231747]; EXOSC10 (Y2H) [PMID 15231747]; EXOSC7 (IP) [PMID 15231747, 16189514]; DXO (Y2H) [PMID 15231747]; DXO (Y2H) [PMID 15231747]; EXOSC4 (IP) [PMID 15231747, 16189514]